EC 5.6.2.4: DNA 3'-5' helicase (BRENDA) (part 7 of 7)

Names used (continued):
- RECQL5beta; Mus musculus [Ohhata 2001]
- RecQsim; Arabidopsis thaliana [Bagherieh-Najjar 2003]
- Rep52; adeno-associated virus 2 [Smith 1998]
- SF1 helicase; Escherichia coli, Geobacillus stearothermophilus, Bacillus subtilis [Bhattacharyya 2014]
- SF2 DNA helicase; Escherichia coli [Windgassen 2016]
- SF2 helicase; Homo sapiens, Archaeoglobus fulgidus [Bhattacharyya 2014]
- Sgs1; Saccharomyces cerevisiae [Bennett 1998]
- Sgs1 DNA helicase; Saccharomyces cerevisiae [Bennett 1998]
- Sso MCM; Saccharolobus solfataricus [Carpentieri 2002]
- SSO0112 (locus name); Saccharolobus solfataricus [De Felice 2007]
- SSO0774 (locus name); Saccharolobus solfataricus [Jiang 2007a, Liew 2011, Carpentieri 2002, Graham 2011, Brewster 2008, Miller 2014]
- SsoMCM; Saccharolobus solfataricus, Methanothermobacter thermautotrophicus [Jiang 2007b, Liew 2011, Brewster 2010, De Felice 2003, Pucci 2004, Rothenberg 2007, Moreau 2007, Graham 2011, Brewster 2008]
- STK_05900 (locus name); Sulfurisphaera tokodaii [Li 2008]
- StoHjm; Sulfurisphaera tokodaii [Hong 2012, Li 2008]
- Tth UvrD; Thermus thermophilus HB8 [Collins 2003]
- urvD; Escherichia coli [Matson 1986]
- UvrD; Thermus thermophilus HB8, Mycobacterium tuberculosis, Escherichia coli [Collins 2003, Curti 2006, Bhattacharyya 2014]
- UvrD helicase; Plasmodium falciparum [Shankar 2007]
- Werner Syndrome helicase; Homo sapiens [Brosh 2002]
- Werner syndrome RecQ helicase; Homo sapiens [Sidorova 2008]
- WRN; Homo sapiens [Brosh 2002]
- WRN helicase; Homo sapiens [Sidorova 2008]
- WRN protein; Homo sapiens [Sidorova 2008]
- WRN RecQ helicase; Homo sapiens [Sidorova 2008]
- WRN-1 RecQ helicase; Caenorhabditis elegans [Hyun 2008]

IC50 (mM):
- 0.06 tetrabromobenzotriazole; Hepacivirus C [Frick 2007]

Temperature Stability [°C]:
- 30 95 no unfolding in the temperature range 30–95°C, indicating that its Tm is greater than 95°C; Saccharolobus solfataricus [Blackwood 2012]

References:
[Hyun 2008] Hyun, M.; Bohr, V.A.; Ahn B. Biochemical characterization of the WRN-1 RecQ helicase of Caenorhabditis elegans (2008), Biochemistry, 47, 7583-7593.
[Frick 2007] Frick, D.N. The hepatitis C virus NS3 protein: a model RNA helicase and potential drug target (2007), Curr. Issues Mol. Biol., 9, 1-20.
[Sidorova 2008] Sidorova, J.M. Roles of the Werner syndrome RecQ helicase in DNA replication (2008), DNA Repair, 7, 1776-1786.
[Collins 2003] Collins, R.; McCarthy, T.V. Purification and characterization of Thermus thermophilus UvrD (2003), Extremophiles, 7, 35-41.
[Ohhata 2001] Ohhata, T.; Araki, R.; Fukumura, R.; Kuroiwa, A.; Matsuda, Y.; Abe, M. Cloning, genomic structure and chromosomal localization of the gene encoding mouse DNA helicase RECQL5beta (2001), Gene, 280, 59-66.
[Shankar 2007] Shankar, J.; Tuteja, R. UvrD helicase of Plasmodium falciparum (2007), Gene, 410, 223-233.
[Curti 2006] Curti, E.; Smerdon, S.J.; Davis, E.O. Characterization of the helicase activity and substrate specificity of Mycobacterium tuberculosis UvrD (2006), J. Bacteriol., 189, 1542-1555.
[Matson 1986] Matson, S.W. Escherichia coli helicase II (urvD gene product) translocates unidirectionally in a 3' to 5' direction (1986), J. Biol. Chem., 261, 10169-10175.
[Bennett 1998] Bennett, R.J.; Sharp, J.A.; Wang, J.C. Purification and characterization of the Sgs1 DNA helicase activity of Saccharomyces cerevisiae (1998), J. Biol. Chem., 273, 9644-9650.
[Brosh 2002] Brosh, R.M. Jr.; Waheed, J.; Sommers, J.A. Biochemical characterization of the DNA substrate specificity of Werner syndrome helicase (2002), J. Biol. Chem., 277, 23236-23245.
[Smith 1998] Smith, R.H.; Kotin, R.M. The Rep52 gene product of adeno-associated virus is a DNA helicase with 3'-to-5' polarity (1998), J. Virol., 72, 4874-4881.
[Bagherieh-Najjar 2003] Bagherieh-Najjar, M.B.; de Vries, O.M.; Kroon, J.T.; Wright, E.L.; Elborough, K.M.; Hille, J.; Dijkwel, P.P. Arabidopsis RecQsim, a plant-specific member of the RecQ helicase family, can suppress the MMS hypersensitivity of the yeast sgs1 mutant (2003), Plant Mol. Biol., 52, 273-284.
[Jiang 2007a] Jiang, P.X.; Wang, J.; Feng, Y.; He, Z.G. Divergent functions of multiple eukaryote-like Orc1/Cdc6 proteins on modulating the loading of the MCM helicase onto the origins of the hyperthermophilic archaeon Sulfolobus solfataricus P2 (2007), Biochem. Biophys. Res. Commun., 361, 651-658.
[Jiang 2007b] Jiang, P.X.; Feng, Y.; He, Z.G. Functional differentiation and cooperative interaction between two eukaryote-like archaeal Orc1/Cdc6 proteins on the replication origin (2007), Biochem. Biophys. Res. Commun., 364, 945-951.
[De Felice 2007] De Felice, M.; Aria, V.; Esposito, L.; De Falco, M.; Pucci, B.; Rossi, M.; Pisani, F.M. A novel DNA helicase with strand-annealing activity from the crenarchaeon Sulfolobus solfataricus (2007), Biochem. J., 408, 87-95.
[Liew 2011] Liew, L.P.; Bell, S.D. The interplay of DNA binding, ATP hydrolysis and helicase activities of the archaeal MCM helicase (2011), Biochem. J., 436, 409-414.
[Brewster 2010] Brewster, A.S.; Slaymaker, I.M.; Afif. S.A.; Chen, X.S. Mutational analysis of an archaeal minichromosome maintenance protein exterior hairpin reveals critical residues for helicase activity and DNA binding (2010), BMC Mol. Biol., 11, 62.
[Hong 2012] Hong, Y.; Chu, M.; Li, Y.; Ni, J.; Sheng, D.; Hou, G.; She, Q.; Shen, Y. Dissection of the functional domains of an archaeal Holliday junction helicase (2012), DNA Repair, 11, 102-111.
[Li 2008] Li, Z.; Lu, S.; Hou, G.; Ma, X.; Sheng, D.; Ni, J.; Shen, Y. Hjm/Hel308A DNA helicase from Sulfolobus tokodaii promotes replication fork regression and interacts with Hjc endonuclease in vitro (2008), J. Bacteriol., 190, 3006-3017.
[Carpentieri 2002] Carpentieri, F.; de Felice, M.; de Falco, M.; Rossi, M.; Pisani, F.M. Physical and functional interaction between the mini-chromosome maintenance-like DNA helicase and the single-stranded DNA binding protein from the crenarchaeon Sulfolobus solfataricus (2002), J. Biol. Chem., 277, 12118-12127.
[De Felice 2003] De Felice, M.; Esposito, L.; Pucci, B.; Carpentieri, F.; De Falco, M.; Rossi, M.; Pisani, F.M. Biochemical characterization of a CDC6-like protein from the crenarchaeon Sulfolobus solfataricus (2003), J. Biol. Chem., 278, 46424-46431.
[Pucci 2004] Pucci, B.; De Felice, M.; Rossi, M.; Onesti, S.; Pisani, F.M. Amino acids of the Sulfolobus solfataricus mini-chromosome maintenance-like DNA helicase involved in DNA binding/remodeling (2004), J. Biol. Chem., 279, 49222-49228.
[Rothenberg 2007] Rothenberg, E.; Trakselis, M.A.; Bell, S.D.; Ha, T. MCM forked substrate specificity involves dynamic interaction with the 5'-tail (2007), J. Biol. Chem., 282, 34229-34234.
[Moreau 2007] Moreau, M.J.; McGeoch, A.T.; Lowe, A.R.; Itzhaki, L.S.; Bell, S.D. ATPase site architecture and helicase mechanism of an archaeal MCM (2007), Mol. Cell., 28, 304-314.
[Graham 2011] Graham, B.W.; Schauer, G.D.; Leuba, S.H.; Trakselis, M.A. Steric exclusion and wrapping of the excluded DNA strand occurs along discrete external binding paths during MCM helicase unwinding (2011), Nucleic Acids Res., 39, 6585-6595.
[Blackwood 2012] Blackwood, J.K.; Rzechorzek, N.J.; Abrams, A.S.; Maman, J.D.; Pellegrini, L.; Robinson, N.P. Structural and functional insights into DNA-end processing by the archaeal HerA helicase-NurA nuclease complex (2012), Nucleic Acids Res., 40, 3183-3196.
[Brewster 2008] Brewster, A.S.; Wang, G.; Yu, X.; Greenleaf, W.B.; Carazo, J.M.; Tjajadi, M.; Klein, M.G.; Chen, X.S. Crystal structure of a near-full-length archaeal MCM: functional insights for an AAA+ hexameric helicase (2008), Proc. Natl. Acad. Sci. USA, 105, 20191-20196.
[Miller 2014] Miller, J.M.; Arachea, B.T.; Epling, L.B.; Enemark, E.J. Analysis of the crystal structure of an active MCM hexamer (2014), Elife, 3, e03433.
[Bhattacharyya 2014] Bhattacharyya, B.; Keck, J.L. Grip it and rip it: structural mechanisms of DNA helicase substrate binding and unwinding (2014), Protein Sci., 23, 1498-1507.
[Windgassen 2016] Windgassen, T.A.; Keck, J.L. An aromatic-rich loop couples DNA binding and ATP hydrolysis in the PriA DNA helicase (2016), Nucleic Acids Res., 44, 9745-9757 .